Reaction: D-xylono-1,5-lactone lactonohydrolase
KEGG reaction R02427

Equation:
D-Xylonolactone + H2O <=> D-Xylonate

Compounds:
  H2O (C00001, H2O)
  D-Xylonate (C00502, C5H10O6)
  D-Xylonolactone (C02266, C5H8O5)

Substrate-product pairs:
  D-Xylonate / D-Xylonolactone (RC00713)

Pathways:
  Pentose and glucuronate interconversions (map00040)
  Metabolic pathways (map01100)

Enzymes:
  xylono-1,5-lactonase (EC 3.1.1.110)

Orthologs:
  xylono-1,5-lactonase (xylC, K14274)

Cross-references:
  RHEA: 59331
